Organism: Bacteroides ovatus ATCC 8483
Source: RegPrecise 3
Regulator type: Transcription factor
Size: 5 genes in 1 operons
Method: comparative genomics reconstruction; positions are relative to the first gene's start codon

Regulated operons:
- susC3-susD3-PF02055-BT3313-bglB. Sites: AACCACTTTTTTGGATAT at -194 (score 5.4); ATCCACTTATTGACCCCT at -127 (score 5.9). Genes: susC3 (BACOVA_00942): SusC3, outer membrane protein involved in polysaccharides binding; susD3 (BACOVA_00943): SusD3, outer membrane protein; PF02055 (BACOVA_00944): Predicted O-glycosyl hydrolase; BT3313 (BACOVA_00945): Conserved hypothetical protein; bglB (BACOVA_00946): Predicted thermostable beta-glucosidase B.

Regulon: SusR3 regulon
Biological process: Polysaccharides utilization
Regulator family: [Other]
Regulator locus tag: BACOVA_00941
Regulog: SusR3 - Bacteroidaceae
